Organism: Homo sapiens
Source: PhosphoSitePlus regulatory sites

Modified sites with a known effect (4):
- S94 phosphorylation: VIKDEALsDGDDLRD | function: ubiquitination | process: DNA repair, induced | note: UVB-induced DNA damage repair;  recruitment of NER factors to the chromatin post-UVB irradiation | PMID 29660033
- S129 phosphorylation: SNEEEEEsENDWEEV | function: molecular association, regulation | protein binding: GTF2H1 (induced) | PMID 26029824
- K655 sumoylation: ALKRHLLkYEAIYPE | domain BHD_1 | function: protein degradation | process: DNA repair, induced | PMID 17693435
- S892 phosphorylation: DEEEGTSsQAEAARI | process: DNA repair, inhibited | PMID 29660033

Protein: XPC (XPC complex subunit, DNA damage recognition and repair factor)
Protein type: DNA repair, damage
UniProt: Q01831
